Reaction: H2O + Acetyl phosphate <-> Phosphate + Acetate (SABIO-RK)

Bos taurus: acylphosphatase (EC 3.6.1.7), ACYP1 (P41500). Source: Common-type acylphosphatase: steady-state kinetics and leaving-group dependence (PMID 9355750).
  - H2O + Acetyl phosphate => Phosphate + Acetate; tissue testis; rate law Michaelis-Menten; kcat 181 ± 5 s^-1, Km(Acetyl phosphate) 0.0002 ± 4e-05 M, kcat/Km(Acetyl phosphate) 9.05e+05 M^-1 s^-1